Operon: yrzM to yrkI operon
Species: Bacillus subtilis 168
Database: SubtiWiki

Genes in order:
1. yrzM (BSU_26558): unknown
2. yrkD (BSU_26550): unknown
3. yrkE (BSU_26540): unknown
4. yrkF (BSU_26530): unknown
5. yrkH (BSU_26510): unknown
6. yrkI (BSU_26500): unknown
